Reaction: L-homoserine lactone (MNXM1834) + a carboxylate (MNXM739617) = an N-acyl-L-homoserine lactone (MNXM4056) + H2O (WATER)
Not balanced or not checked.
Compounds:
- L-homoserine lactone (MNXM1834; chebi:58633), C4H8NO2, charge 1, SMILES [NH3+][C@H]1CCOC1=O
- a carboxylate (MNXM739617; metacycM:Carboxylates), CO2*, charge -1, SMILES [*]C(=O)[O-]
- an N-acyl-L-homoserine lactone (MNXM4056; chebi:55474), C5H6NO3*, charge 0, SMILES [*]C(=O)N[C@H]1CCOC1=O
- H2O (WATER; mnx:WATER), H2O, charge 0, SMILES [H]O[H]

The same reaction in each source database:
- MetaCyc: an N-acyl-L-homoserine lactone + H2O => L-homoserine lactone + a carboxylate

Names: acyl-homoserine-lactone acylase
EC numbers: 3.5.1.97 (acyl-homoserine-lactone acylase)
Source identifiers: MetaCyc 3.5.1.97-RXN
MetaNetX MNXR150591
